Regulon: TyrR regulon
Organism: Klebsiella pneumoniae subsp. pneumoniae MGH 78578
Source: RegPrecise 3
Regulator type: Transcription factor
Regulation mode: activator (repressor)
Size: 11 genes in 8 operons
Method: comparative genomics reconstruction; positions are relative to the first gene's start codon
Biological process: Aromatic amino acid metabolism
Effector: Tyrosine; Phenylalanine
Regulator family: TyrR
Regulator locus tag: KPN_01305
Regulog: TyrR - Enterobacteriales

Regulated operons:
Operon ipdC
  Site: GCGTAATTATTGCTTTACAC at -97 (score 5)
  ipdC (KPN_02740): Indole-3-pyruvate decarboxylase (EC 4.1.1.74)
Operon tyrR
  Site: CTGTCAATAATTGTTGACAG at -90 (score 4.2)
  tyrR (KPN_01305): Transcriptional regulator of aromatic amino acid biosynthesis
Operon aroF-tyrA
  Sites: GTGTAAATATTGTTATACGC at -166 (score 4.9); GTGTAAATTAAAATTTACGG at -113 (score 5.7); ATGGATTGAATTCTTTACTT at -90 (score 4)
  aroF (KPN_02923): 2-keto-3-deoxy-D-arabino-heptulosonate-7-phosphate synthase (EC 2.5.1.54)
  tyrA (KPN_02922): Chorismate mutase I (EC 5.4.99.5) / Cyclohexadienyl dehydrogenase (EC 1.3.1.12)(EC 1.3.1.43)
Operon COG2814
  Sites: GTGTGCCGTTTTATTTACGA at -82 (score 3.9); TAGTGATTTTTACTTTACAC at -60 (score 4.4)
  COG2814 (KPN_00010): Predicted tyrosine transporter, COG2814 family
Operon tyrP
  Site: ATGTAAACATTTCATTACAC at -110 (score 5.3)
  tyrP (KPN_02404): Tyrosine-specific transport protein
Operon aroP
  Site: CCGTAAACAAAACAATACAG at -192 (score 4.8)
  aroP (KPN_00116): Aromatic amino acid transport protein AroP
Operon aroL-yaiA-aroM
  Sites: ATGCAATGATAAGTTTACAT at -165 (score 4.6); GTGTAATTTTTTCTTTACGT at -101 (score 5.3)
  aroL (KPN_00332): Shikimate kinase III (EC 2.7.1.71)
  yaiA (KPN_00333): hypothetical protein
  aroM (KPN_00334): AroM family protein
Operon mtr
  Site: GCGTAAACTAAATAATACAG at -128 (score 4.9)
  mtr (KPN_03569): Tryptophan-specific transport protein
